Reaction: 4-hydroxy-3-polyprenylbenzoate carboxy-lyase
KEGG reaction R04985

[Equation]
2-Polyprenylphenol + CO2 <=> 4-Hydroxy-3-polyprenylbenzoate

[Compounds]
- CO2 (C00011, CO2)
- 2-Polyprenylphenol (C05807, C11H14O(C5H8)n)
- 4-Hydroxy-3-polyprenylbenzoate (C05848, C12H14O3(C5H8)n)

[Substrate-product pairs]
- 2-Polyprenylphenol / 4-Hydroxy-3-polyprenylbenzoate (RC00391)

[Pathways]
- Ubiquinone and other terpenoid-quinone biosynthesis (map00130)
- Metabolic pathways (map01100)
- Biosynthesis of secondary metabolites (map01110)
- Biosynthesis of cofactors (map01240)

[Modules]
- Ubiquinone biosynthesis, prokaryotes, chorismate (+ polyprenyl-PP) => ubiquinol (M00117)
- Ubiquinone biosynthesis, O2-independent, prokaryotes, chorismate (+ polyprenyl-PP) => ubiquinol (M00989)

[Enzymes]
- 4-hydroxy-3-polyprenylbenzoate decarboxylase (EC 4.1.1.98)

[Orthologs]
- 4-hydroxy-3-polyprenylbenzoate decarboxylase (ubiD, K03182): E. coli ubiD
- flavin prenyltransferase (ubiX, bsdB, K03186): budding yeast PAD1; E. coli ubiX

[Comment]
- general reaction (see R04986)

[Cross-references]
- RHEA: 41683
